Automatic matches of the figure's words to Homo sapiens gene names (unchecked): APC, CD86, CD40, NLRP3

Caption: Nanoparticles can be engineered to simultaneously modulate multiple immune pathways. a) Single particle co‐encapsulation synchronizes antigen and immunomodulator delivery within the same APC. b) Co‐delivery of multiple nanoparticles (e.g., PLGA with STAL liposomes) enables parallel modulation of B and T cells. c) Multiple‐epitope delivery broadens tolerance by allowing APCs to present diverse epitopes. d) Microenvironment conditioning with redox‐active or anti‐inflammatory carriers (e.g., cerium oxide, lignin, polydopamine) reduces inflammatory signaling. e) Biomimetic nanoparticles mimic apoptotic or natural immune cues to drive tolerance. f) Regulatory ligand plus immunomodulator combinations (e.g., CD22L with rapamycin) integrate antigen presentation with direct immune suppression. Together, these approaches highlight how multifunctional nanoparticle design can achieve durable and antigen‐specific tolerance
Paper: Nanoparticle‐Based Tolerogenic Vaccines: Next‐Generation Strategies for Autoimmune and Allergic Disease Therapies. Benjamin E. Nachod, et al. Angew Chem Int Ed Engl. 2025 Dec 26;65(6). PMC12865243, F3
Pathway figure: Nanoparticles can be engineered to simultaneously modulate multiple immune pathways
